Reaction catalysed:
- hydroxymalonate + NAD(+) = oxomalonate + NADH + H(+)
Rhea reactions: hydroxymalonate + NAD(+) = oxomalonate + NADH + H(+) (RHEA:11284)

This is EC 1.1.1.167, hydroxymalonate dehydrogenase.
Class: Oxidoreductases (EC 1.-.-.-) > Acting on the CH-OH group of donors (EC 1.1.-.-) > With NAD(+) or NADP(+) as acceptor (EC 1.1.1.-)
